MNXR119865: reaction in the MetaNetX namespace

Reaction: (9Z)-18-hydroxyoctadecenoyl-CoA + 1-[18-hydroxyoeoyl]-2-[18-hydroxy-linoleoyl]-sn-glycerol = tri-acyl estolide + CoA
Mass and charge balanced.
Compounds:
- (9Z)-18-hydroxyoctadecenoyl-CoA (MNXM145831; chebi:86044), C39H64N7O18P3S, charge -4, SMILES CC(C)(COP(=O)([O-])OP(=O)([O-])OC[C@H]1O[C@@H](N2C=NC3=C2N=CN=C3N)[C@H](O)[C@@H]1OP(=O)([O-])[O-])[C@@H](O)C(=O)NCCC(=O)NCCSC(=O)CCCCCCC/C=C\CCCCCCCCO
- 1-[18-hydroxyoeoyl]-2-[18-hydroxy-linoleoyl]-sn-glycerol (MNXM147666; metacycM:CPD-17375), C39H70O7, charge 0, SMILES O=C(CCCCCCC/C=C\CCCCCCCCO)OC[C@H](CO)OC(=O)CCCCCCC/C=C\C/C=C\CCCCCO
- tri-acyl estolide (MNXM148520; metacycM:CPD-17374), C57H102O9, charge 0, SMILES O=C(CCCCCCC/C=C\CCCCCCCCO)OCCCCCCCC/C=C\CCCCCCCC(=O)OC[C@H](CO)OC(=O)CCCCCCC/C=C\C/C=C\CCCCCO
- CoA (MNXM727276; chebi:57287), C21H32N7O16P3S, charge -4, SMILES CC(C)(COP(=O)([O-])OP(=O)([O-])OC[C@H]1O[C@@H](N2C=NC3=C2N=CN=C3N)[C@H](O)[C@@H]1OP(=O)([O-])[O-])[C@@H](O)C(=O)NCCC(=O)NCCS
EC numbers: 2.3.1

The same reaction in each source database:
- MetaCyc RXN-16119: 18-hydroxyoleoyl-CoA + 1-[18-hydroxyoeoyl]-2-[18-hydroxy-linoleoyl]-sn-glycerol => tri-acyl estolide + coenzyme A
- ModelSEED rxn47782: 1-[18-hydroxyoeoyl]-2-[18-hydroxy-linoleoyl]-sn-glycerol + (9Z)-18-hydroxyoctadec-9-enoyl-CoA = CoA + tri-acyl estolide
